Relations of Homo sapiens GPR143 in Comparative Toxicogenomics Database, through Pathway Commons
Pathway Commons computed the links between genes from records about chemicals. Many just mean that two genes share a chemical or a treatment in the cited papers.

GPR143 has its expression controlled by NOG [PMID 27188386].
GPR143 is affected by 5-aza-2'-deoxycytidine [PMID 17785578]; FR900359 [PMID 37730182]; Resveratrol [PMID 23557933]; aldehyde [PMID 25014914]; arsenite(3-) [PMID 23974009]; belinostat [PMID 27188386]; benzo[a]pyrene [PMID 27901495]; bisphenol A [PMID 31601247]; butanal [PMID 26079696]; calcitriol [PMID 21592394]; dorsomorphin [PMID 27188386]; entinostat [PMID 26272509, 27188386]; isotretinoin [PMID 20436886]; pentanal [PMID 26079696]; propanal [PMID 26079696]; silicon dioxide [PMID 25895662]; sunitinib [PMID 31533062]; testosterone [PMID 21592394]; valproic acid [PMID 24383497, 25979313, 28001369, 29154799].